Organism: Vibrio angustum S14
Source: RegPrecise 3
Regulator type: Transcription factor
Regulation mode: repressor
Size: 5 genes in 2 operons
Method: comparative genomics reconstruction; positions are relative to the first gene's start codon

Regulated operons:
- nrdD-nrdG. Sites: TACCCACATCTTGTTG at -91 (score 3.6); TGCCTATATTTTGTGT at -59 (score 4.7). Genes: nrdD (VAS14_13509): Ribonucleotide reductase of class III (anaerobic), large subunit (EC 1.17.4.2); nrdG (VAS14_13504): Ribonucleotide reductase of class III (anaerobic), activating protein (EC 1.97.1.4).
- nrdA-nrdB-yfaE. Sites: CACCACTATCTTGTAA at -154 (score 4.4); CCCCAATATGTAGTGT at -122 (score 5.5). Genes: nrdA (VAS14_18479): Ribonucleotide reductase of class Ia (aerobic), alpha subunit (EC 1.17.4.1); nrdB (VAS14_18474): Ribonucleotide reductase of class Ia (aerobic), beta subunit (EC 1.17.4.1); yfaE (VAS14_18469): Ferredoxin.

Regulon: NrdR regulon
Biological process: Deoxyribonucleotide biosynthesis
Effector: Deoxyribonucleotides
Regulator family: NrdR
Regulator locus tag: VAS14_16586
Regulog: NrdR - Vibrionales
